PCT1 (SGD:S000003434)
GO-CAM causal activity model. Organism: Saccharomyces cerevisiae S288C.

Annotated activities:
- PCT1 has choline-phosphate cytidylyltransferase activity [PMID 2826147]
- PCT1 acts in phosphatidylcholine biosynthetic process [PMID 10397762]
- PCT1 acts in CDP-choline pathway [PMID 10397762]
Other statements:
- PCT1 (located in nuclear envelope) [PMID 12200438]
- PCT1 (located in nucleus) [PMID 12200438]
- PCT1 (part of NLS-dependent protein nuclear import complex) [PMID 19141610]